AG205
Rattus norvegicus, Comparative Toxicogenomics Database, MeSH C513963

AG205 results in decreased expression of protein:
- Glp1r, Mfn2 (PMID 37087062)

AG205 affects the expression of protein:
- Pgrmc1 (PMID 37087062)

Effects on cell and tissue processes:
- AG205 results in increased positive regulation of mitochondrial membrane potential, in PC12 Cells (PMID 37087062)
- AG205 results in increased positive regulation of reactive oxygen species biosynthetic process, in PC12 Cells (PMID 37087062)
